MNXR156060: Enoyl-CoA hydratase (14:4(2E,5Z,8Z,11Z))

Reaction: 3-hydroxy-(5Z,8Z,11Z)-tetradecatrienoyl-CoA = (2E,5Z,8Z,11Z)-tetradecatetraenoyl-CoA + H2O
Not balanced or not checked.

The same reaction in each source database:
- BiGG ECH144_2E5Z8Z11Z_m (Enoyl-CoA hydratase (14:4(2E,5Z,8Z,11Z))): 3-hydroxy-(5Z,8Z,11Z)-tetradecatrienoyl-CoA = H2O H2O + (2E,5Z,8Z,11Z)-tetradecatetraenoyl-CoA
- BiGG ECH144_2E5Z8Z11Z_x (Enoyl-CoA hydratase (14:4(2E,5Z,8Z,11Z))): 3-hydroxy-(5Z,8Z,11Z)-tetradecatrienoyl-CoA = H2O H2O + (2E,5Z,8Z,11Z)-tetradecatetraenoyl-CoA
